INS (Homo sapiens): relations recorded in Comparative Toxicogenomics Database (part 4 of 4)
Pathway Commons computed the links between genes from records about chemicals. Many just mean that two genes share a chemical or a treatment in the cited papers.

INS controls expression of TIMM9 [PMID 28628672]; TIMMDC1 [PMID 28628672]; TIMP1 [PMID 28628672]; TIMP3 [PMID 28628672]; TIMP4 [PMID 28628672]; TLE1 [PMID 28628672]; TLE2 [PMID 28628672]; TLE3 [PMID 28628672]; TLN1 [PMID 28628672]; TLNRD1 [PMID 28628672]; TLR3 [PMID 28628672]; TLR4 [PMID 28628672]; TM2D1 [PMID 28628672]; TM7SF2 [PMID 28628672]; TM9SF3 [PMID 28628672]; TM9SF4 [PMID 28628672]; TMBIM4 [PMID 28628672]; TMED10 [PMID 28628672]; TMED9 [PMID 28628672]; TMEM106C [PMID 28628672]; TMEM109 [PMID 28628672]; TMEM115 [PMID 28628672]; TMEM132C [PMID 28628672]; TMEM140 [PMID 28628672]; TMEM158 [PMID 28628672].
INS controls expression of TMEM170A [PMID 28628672]; TMEM170B [PMID 28628672]; TMEM171 [PMID 28628672]; TMEM179B [PMID 28628672]; TMEM185A [PMID 28628672]; TMEM198B [PMID 28628672]; TMEM199 [PMID 28628672]; TMEM200A [PMID 28628672]; TMEM200C [PMID 28628672]; TMEM208 [PMID 28628672]; TMEM217 [PMID 28628672]; TMEM230 [PMID 28628672]; TMEM242 [PMID 28628672]; TMEM245 [PMID 28628672]; TMEM254 [PMID 28628672]; TMEM258 [PMID 28628672]; TMEM30B [PMID 28628672]; TMEM38A [PMID 28628672]; TMEM41A [PMID 28628672]; TMEM41B [PMID 28628672]; TMEM42 [PMID 28628672]; TMEM50A [PMID 28628672]; TMEM50B [PMID 28628672]; TMEM59 [PMID 28628672]; TMEM63A [PMID 28628672].
INS controls expression of TMEM64 [PMID 28628672]; TMEM86A [PMID 28628672]; TMEM97 [PMID 28628672]; TMOD2 [PMID 28628672]; TMSB15A [PMID 28628672]; TMT1A [PMID 28628672]; TMTC1 [PMID 28628672]; TMTC3 [PMID 28628672]; TMTC4 [PMID 28628672]; TNF [PMID 31596606]; TNFAIP8 [PMID 28628672]; TNFRSF10B [PMID 28628672]; TNFRSF11B [PMID 28628672, 31016361]; TNFRSF12A [PMID 28628672]; TNFRSF1A [PMID 28628672]; TNFSF10 [PMID 28628672]; TNFSF12 [PMID 28628672]; TNIP2 [PMID 28628672]; TNKS [PMID 28628672]; TNNC2 [PMID 28628672]; TNNT3 [PMID 28628672]; TNRC6B [PMID 28628672]; TNXB [PMID 28628672]; TOB2 [PMID 28628672]; TOP1MT [PMID 28628672].
INS controls expression of TOP3A [PMID 28628672]; TOR1AIP1 [PMID 28628672]; TOR4A [PMID 28628672]; TP53BP1 [PMID 28628672]; TP53BP2 [PMID 28628672]; TPCN1 [PMID 28628672]; TPD52L2 [PMID 28628672]; TPM1 [PMID 28628672]; TPM3 [PMID 28628672]; TPM4 [PMID 28628672]; TPP1 [PMID 28628672]; TPR [PMID 28628672]; TPST1 [PMID 28628672]; TPX2 [PMID 28628672]; TRABD2A [PMID 28628672]; TRADD [PMID 28628672]; TRAM2 [PMID 28628672]; TRAP1 [PMID 28628672]; TRAPPC1 [PMID 28628672]; TRAPPC10 [PMID 28628672]; TRAPPC2 [PMID 28628672]; TRAPPC2B [PMID 28628672]; TRAPPC2L [PMID 28628672]; TRAPPC6A [PMID 28628672]; TRAPPC9 [PMID 28628672].
INS controls expression of TRARG1 [PMID 28628672]; TRIB1 [PMID 28628672]; TRIL [PMID 28628672]; TRIM13 [PMID 28628672]; TRIM24 [PMID 28628672]; TRIM26 [PMID 28628672]; TRIM32 [PMID 28628672]; TRIM34 [PMID 28628672]; TRIM35 [PMID 28628672]; TRIM38 [PMID 28628672]; TRIM4 [PMID 28628672]; TRIM6 [PMID 28628672]; TRIM66 [PMID 28628672]; TRIM8 [PMID 28628672]; TRIO [PMID 28628672]; TRIOBP [PMID 28628672]; TRIP10 [PMID 28628672]; TRIQK [PMID 28628672]; TRMT1 [PMID 28628672]; TRMT12 [PMID 28628672]; TRMT61A [PMID 28628672]; TROAP [PMID 28628672]; TRPC1 [PMID 28628672]; TRPC4 [PMID 28628672]; TRPC4AP [PMID 28628672].
INS controls expression of TRPC6; TRPM7 [PMID 28628672]; TRPV1 [PMID 28628672]; TRPV2 [PMID 28628672]; TRPV4 [PMID 28628672]; TSKS [PMID 28628672]; TSNAX [PMID 28628672]; TSPAN3 [PMID 28628672]; TSPAN31 [PMID 28628672]; TSPAN33 [PMID 28628672]; TSPAN6 [PMID 28628672]; TSPEAR-AS2 [PMID 28628672]; TSPYL1 [PMID 28628672]; TSPYL2 [PMID 28628672]; TST [PMID 28628672]; TSTD2 [PMID 28628672]; TTC14 [PMID 28628672]; TTC17 [PMID 28628672]; TTC21A [PMID 28628672]; TTC28 [PMID 28628672]; TTI1 [PMID 28628672]; TTLL11 [PMID 28628672]; TTLL3 [PMID 28628672]; TTPAL [PMID 28628672]; TTTY14 [PMID 28628672].
INS controls expression of TUBA1A [PMID 28628672]; TUBA1B [PMID 28628672]; TUBA1C [PMID 28628672]; TUBA8 [PMID 28628672]; TUBB [PMID 28628672]; TUBB2A [PMID 28628672]; TUBB3 [PMID 28628672]; TUBB8 [PMID 28628672]; TUBGCP5 [PMID 28628672]; TUBGCP6 [PMID 28628672]; TUG1 [PMID 28628672]; TULP4 [PMID 28628672]; TUSC1 [PMID 28628672]; TUSC2 [PMID 28628672]; TVP23C [PMID 28628672]; TWIST2 [PMID 28628672]; TXLNG [PMID 28628672]; TXN [PMID 28628672]; TYW5 [PMID 28628672]; U2AF1L4 [PMID 28628672]; UBA1 [PMID 28628672]; UBAP1 [PMID 28628672]; UBAP1L [PMID 28628672]; UBAP2L [PMID 28628672]; UBE2D4 [PMID 28628672].
INS controls expression of UBE2DNL [PMID 28628672]; UBE2H [PMID 28628672]; UBE2NL [PMID 28628672]; UBE2O [PMID 28628672]; UBE2Q2P1 [PMID 28628672]; UBE2T [PMID 28628672]; UBE2V1 [PMID 28628672]; UBE2W [PMID 28628672]; UBE3D [PMID 28628672]; UBIAD1 [PMID 28628672]; UBL7 [PMID 28628672]; UBR1 [PMID 28628672]; UBXN6 [PMID 28628672]; UBXN7 [PMID 28628672]; UCK2 [PMID 28628672]; UCP1 [PMID 31596606, 33476690]; UCP2 [PMID 28628672]; UGCG [PMID 28628672]; UHRF2 [PMID 28628672]; ULK3 [PMID 28628672]; UNC13B [PMID 28628672]; UNC50 [PMID 28628672]; UNC93B1 [PMID 28628672]; UPF3A [PMID 28628672]; UPP1 [PMID 28628672].
INS controls expression of UQCR10 [PMID 28628672]; UQCRC2 [PMID 28628672]; UQCRQ [PMID 28628672]; URB1 [PMID 28628672]; USP10 [PMID 28628672]; USP13 [PMID 28628672]; USP15 [PMID 28628672]; USP18 [PMID 28628672]; USP24 [PMID 28628672]; USP30-AS1 [PMID 28628672]; USP33 [PMID 28628672]; USP34 [PMID 28628672]; USP39 [PMID 28628672]; USP40 [PMID 28628672]; USP41P [PMID 28628672]; USP42 [PMID 28628672]; USP53 [PMID 28628672]; USP6 [PMID 28628672]; USP7 [PMID 28628672]; USP8 [PMID 28628672]; USPL1 [PMID 28628672]; UTP11 [PMID 28628672]; UTP15 [PMID 28628672]; UTP20 [PMID 28628672]; VAC14 [PMID 28628672].
INS controls expression of VAMP4 [PMID 28628672]; VAPA [PMID 28628672]; VARS2 [PMID 28628672]; VASP [PMID 28628672]; VAT1 [PMID 28628672]; VCAM1 [PMID 28628672]; VCAN [PMID 28628672]; VCL [PMID 28628672]; VDAC1 [PMID 28628672]; VDAC2 [PMID 28628672]; VDAC3 [PMID 28628672]; VDR [PMID 33836827]; VEGFA; VEGFC [PMID 28628672]; VEGFD [PMID 28628672]; VEZF1 [PMID 28628672]; VGLL3 [PMID 28628672]; VGLL4 [PMID 28628672]; VIM [PMID 28628672]; VIPAS39 [PMID 28628672]; VIT [PMID 28628672]; VKORC1 [PMID 28628672]; VOPP1 [PMID 28628672]; VPS13A [PMID 28628672]; VPS13B [PMID 28628672].
INS controls expression of VPS13D [PMID 28628672]; VPS25 [PMID 28628672]; VPS37A [PMID 28628672]; VPS39 [PMID 28628672]; VPS41 [PMID 28628672]; VPS4B [PMID 28628672]; VPS52 [PMID 28628672]; VPS8 [PMID 28628672]; VRK3 [PMID 28628672]; VSIR [PMID 28628672]; VSTM4 [PMID 28628672]; VTA1 [PMID 28628672]; VTI1A [PMID 28628672]; VTN [PMID 28628672]; WASF3 [PMID 28628672]; WASH5P [PMID 28628672]; WBP1 [PMID 28628672]; WBP11 [PMID 28628672]; WDCP [PMID 28628672]; WDFY3 [PMID 28628672]; WDFY3-AS2 [PMID 28628672]; WDHD1 [PMID 28628672]; WDR19 [PMID 28628672]; WDR26 [PMID 28628672]; WDR4 [PMID 28628672].
INS controls expression of WDR46 [PMID 28628672]; WDR54 [PMID 28628672]; WDR59 [PMID 28628672]; WDR74 [PMID 28628672]; WDR83 [PMID 28628672]; WDR83OS [PMID 28628672]; WDR90 [PMID 28628672]; WFDC21P [PMID 28628672]; WHAMM [PMID 28628672]; WIPF1 [PMID 28628672]; WIPF2 [PMID 28628672]; WNK1 [PMID 28628672]; WNT11 [PMID 28628672]; WNT3 [PMID 28628672]; WNT5B [PMID 28628672]; WRAP53 [PMID 28628672]; WRN [PMID 28628672]; WSB2 [PMID 28628672]; WWC3 [PMID 28628672]; WWOX [PMID 28628672]; XBP1; XPA [PMID 28628672]; XPNPEP1 [PMID 28628672]; XPO6 [PMID 28628672]; XPOT [PMID 28628672].
INS controls expression of XRCC1 [PMID 28628672]; XRN2 [PMID 28628672]; YAP1 [PMID 28628672]; YARS1 [PMID 28628672]; YBX1 [PMID 28628672]; YBX3 [PMID 28628672]; YDJC [PMID 28628672]; YIPF1 [PMID 28628672]; YIPF3 [PMID 28628672]; YIPF6 [PMID 28628672]; YPEL2 [PMID 28628672]; YPEL3 [PMID 28628672]; YPEL5 [PMID 28628672]; YTHDF2 [PMID 28628672]; YWHAEP1 [PMID 28628672]; YWHAH [PMID 28628672]; ZAN [PMID 28628672]; ZBED3 [PMID 28628672]; ZBTB1 [PMID 28628672]; ZBTB16 [PMID 28628672]; ZBTB20 [PMID 28628672]; ZBTB4 [PMID 28628672]; ZBTB9 [PMID 28628672]; ZC3H11A [PMID 28628672]; ZCCHC17 [PMID 28628672].
INS controls expression of ZCCHC7 [PMID 28628672]; ZDHHC1 [PMID 28628672]; ZDHHC17 [PMID 28628672]; ZDHHC21 [PMID 28628672]; ZDHHC3 [PMID 28628672]; ZDHHC9 [PMID 28628672]; ZEB2 [PMID 28628672]; ZFAND2A [PMID 28628672]; ZFAND5 [PMID 28628672]; ZFC3H1 [PMID 28628672]; ZFHX4 [PMID 28628672]; ZFP36 [PMID 28628672]; ZFP36L2 [PMID 28628672]; ZFP62 [PMID 28628672]; ZFP91 [PMID 28628672]; ZFR [PMID 28628672]; ZFTRAF1 [PMID 28628672]; ZFYVE1 [PMID 28628672]; ZFYVE16 [PMID 28628672]; ZFYVE19 [PMID 28628672]; ZFYVE28 [PMID 28628672]; ZGPAT [PMID 28628672]; ZHX3 [PMID 28628672]; ZMAT3 [PMID 28628672]; ZMAT5 [PMID 28628672].
INS controls expression of ZMIZ1 [PMID 28628672]; ZMYM2 [PMID 28628672]; ZMYM3 [PMID 28628672]; ZMYM6 [PMID 28628672]; ZMYND11 [PMID 28628672]; ZMYND12 [PMID 28628672]; ZMYND8 [PMID 28628672]; ZNF101 [PMID 28628672]; ZNF124 [PMID 28628672]; ZNF148 [PMID 28628672]; ZNF157 [PMID 28628672]; ZNF17 [PMID 28628672]; ZNF189 [PMID 28628672]; ZNF195 [PMID 28628672]; ZNF2 [PMID 28628672]; ZNF225 [PMID 28628672]; ZNF23 [PMID 28628672]; ZNF232 [PMID 28628672]; ZNF248 [PMID 28628672]; ZNF263 [PMID 28628672]; ZNF266 [PMID 28628672]; ZNF267 [PMID 28628672]; ZNF271P [PMID 28628672]; ZNF273 [PMID 28628672]; ZNF281 [PMID 28628672].
INS controls expression of ZNF282 [PMID 28628672]; ZNF287 [PMID 28628672]; ZNF292 [PMID 28628672]; ZNF317 [PMID 28628672]; ZNF32 [PMID 28628672]; ZNF324 [PMID 28628672]; ZNF33A [PMID 28628672]; ZNF358 [PMID 28628672]; ZNF383 [PMID 28628672]; ZNF384 [PMID 28628672]; ZNF395 [PMID 28628672]; ZNF397 [PMID 28628672]; ZNF410 [PMID 28628672]; ZNF414 [PMID 28628672]; ZNF430 [PMID 28628672]; ZNF436 [PMID 28628672]; ZNF436-AS1 [PMID 28628672]; ZNF439 [PMID 28628672]; ZNF473 [PMID 28628672]; ZNF493 [PMID 28628672]; ZNF518A [PMID 28628672]; ZNF532 [PMID 28628672]; ZNF542P [PMID 28628672]; ZNF543 [PMID 28628672]; ZNF544 [PMID 28628672].
INS controls expression of ZNF549 [PMID 28628672]; ZNF559 [PMID 28628672]; ZNF562 [PMID 28628672]; ZNF564 [PMID 28628672]; ZNF57 [PMID 28628672]; ZNF572 [PMID 28628672]; ZNF580 [PMID 28628672]; ZNF587 [PMID 28628672]; ZNF589 [PMID 28628672]; ZNF600 [PMID 28628672]; ZNF621 [PMID 28628672]; ZNF624 [PMID 28628672]; ZNF638 [PMID 28628672]; ZNF644 [PMID 28628672]; ZNF652 [PMID 28628672]; ZNF660 [PMID 28628672]; ZNF682 [PMID 28628672]; ZNF688 [PMID 28628672]; ZNF689 [PMID 28628672]; ZNF692 [PMID 28628672]; ZNF70 [PMID 28628672]; ZNF706 [PMID 28628672]; ZNF713 [PMID 28628672]; ZNF721 [PMID 28628672]; ZNF731P [PMID 28628672].
INS controls expression of ZNF738 [PMID 28628672]; ZNF761 [PMID 28628672]; ZNF767P [PMID 28628672]; ZNF787 [PMID 28628672]; ZNF821 [PMID 28628672]; ZNF823 [PMID 28628672]; ZNF85 [PMID 28628672]; ZNF875 [PMID 28628672]; ZNHIT3 [PMID 28628672]; ZNRF1 [PMID 28628672]; ZNRF3 [PMID 28628672]; ZPR1 [PMID 28628672]; ZRANB3 [PMID 28628672]; ZRSR2P1 [PMID 28628672]; ZSCAN21 [PMID 28628672]; ZSCAN32 [PMID 28628672]; ZSCAN9 [PMID 28628672]; ZSWIM3 [PMID 28628672]; ZSWIM9 [PMID 28628672]; ZUP1 [PMID 28628672]; ZWINT [PMID 28628672]; ZXDC [PMID 28628672]; ZYG11B [PMID 28628672]; ZZEF1 [PMID 28628672].
INS controls production of 6-Hydroxychlorzoxazone [PMID 26739624]; ATP [PMID 26739624]; acetaminophen O-beta-D-glucosiduronic acid [PMID 26739624]; glutathione [PMID 26739624]; glycogen [PMID 1554362, 11162573, 15864539, 21632903, 31228551]; hydrogen peroxide [PMID 11297536, 22031853]; nitric oxide [PMID 16373398, 23504962, 28951307]; triglyceride.
INS has its expression controlled by MIR133A1 [PMID 20520763]; PPARA [PMID 20404010]; SST [PMID 2563217].
INS has its state changed by A2M [PMID 20937162, 27262837]; ABCC8 [PMID 9568693]; ABCG2 [PMID 31555879, 37660740]; AGL [PMID 838844, 9032110, 10430617, 10967106, 15153144, 15531508 and 23 more]; AHR [PMID 838844, 8738555, 9032110, 10430617, 10967106, 15153144 and 25 more]; ALDH1A1 [PMID 16473924, 27793605]; ALDH1A2 [PMID 10862743, 12547725, 16166285, 16368932, 16473924, 16818722 and 4 more]; ALDH1A3 [PMID 16207763, 16473924, 16836633, 17473173, 17526768, 18831967 and 1 more]; ALPK1 [PMID 15756539, 27542954]; AQP7 [PMID 11972053, 31555879]; AQP9 [PMID 11972053, 19341753, 31555879]; AS3MT [PMID 28537708, 31555879]; CA1 [PMID 16362452, 16969698, 23720494]; CALY [PMID 18645345, 30753204]; CAT [PMID 11435997, 18645345]; CD36 [PMID 35380827, 35457000]; CES1 [PMID 17192482, 21049984]; CES2 [PMID 17192482, 21049984]; CHRNA7 [PMID 17498763]; CTSL [PMID 23968587, 31555879]; CYP1A1 [PMID 17192482, 19666078]; CYP1A2 [PMID 17192482, 19666078]; CYP1B1 [PMID 17192482, 19666078]; CYP26A1 [PMID 16473924, 18059332]; CYP26B1 [PMID 16473924, 29379198].
INS has its state changed by CYP2B6 [PMID 27839851, 35563431]; CYP2C9 [PMID 9032110, 9568693, 23850985]; CYP2D6 [PMID 18645345, 26763401]; DEK [PMID 838844, 9032110, 10430617, 10967106, 15153144, 15531508 and 24 more]; DISC1 [PMID 18645345, 26754951]; DMGDH [PMID 23720494, 27920530]; EGF [PMID 1502195, 16362452, 16969698]; ERCC6 [PMID 16505238, 25440059]; ESR1 [PMID 838844, 9032110, 10430617, 10967106, 15153144, 15531508 and 24 more]; F2 [PMID 2125206, 31555879]; FADS1 [PMID 17192482]; FAM66C [PMID 838844, 9032110, 10430617, 10967106, 15153144, 15531508 and 23 more]; FGF21 [PMID 838844, 9032110, 10430617, 10967106, 15153144, 15531508 and 23 more]; G3BP1 [PMID 838844, 9032110, 10430617, 10967106, 15153144, 15531508 and 23 more]; GCLC [PMID 18556457, 31555879, 35457000]; GDNF [PMID 12213621, 18645345]; GSTO1 [PMID 16930657, 31555879]; HCAR2 [PMID 16386710, 16473924]; HCAR3 [PMID 16386710, 16473924]; HMOX1 [PMID 16473924, 18645345, 18799798, 21660147]; HNF1B [PMID 838844, 9032110, 10430617, 10967106, 15153144, 15531508 and 23 more]; HSPA1B [PMID 16362452, 16513158, 16969698]; IAPP [PMID 16204373]; IFNA1 [PMID 16005709, 16362452, 16969698]; IFNA13 [PMID 16005709, 16362452, 16969698].
INS has its state changed by IFNG [PMID 16362452, 16969698, 19306086, 31776611]; IGF1 [PMID 838844, 9032110, 10430617, 10967106, 15153144, 15531508 and 23 more]; IL1A [PMID 1502195, 9278552, 16362452, 16969698]; IL1B [PMID 1502195, 16362452, 16969698, 31776611]; IL6 [PMID 16362452, 16513158, 16969698, 20471814, 21333594, 24576911 and 1 more]; IRS1 [PMID 10430617]; KCND2 [PMID 838844, 9032110, 10430617, 10967106, 15153144, 15531508 and 23 more]; LEP [PMID 10965932, 16362452, 16969698, 27920530, 31555879]; LPL [PMID 838844, 9032110, 10430617, 10967106, 15153144, 15531508 and 23 more]; MCOLN1 [PMID 16362452, 16969698, 20864526]; MIR182 [PMID 16362452, 16969698, 22045813]; MIR183 [PMID 16362452, 16969698, 22045813]; MIR23B [PMID 838844, 9032110, 10430617, 10967106, 15153144, 15531508 and 23 more]; MIR96 [PMID 16362452, 16969698, 22045813]; MT1A [PMID 22995156, 31555879]; MT2A [PMID 20303360, 21328412, 31555879]; NAT2 [PMID 838844, 9032110, 10430617, 10967106, 15153144, 15531508 and 22 more]; NBDY [PMID 16362452, 16969698, 23720494]; NGB [PMID 16362452, 16969698, 19154338]; NKX6-1 [PMID 18347054]; NR0B2 [PMID 838844, 9032110, 10430617, 10967106, 15153144, 15531508 and 23 more]; NR1I2 [PMID 838844, 9032110, 10430617, 10967106, 15153144, 15531508 and 24 more]; NR5A2 [PMID 15756539, 29515023]; NUPR1 [PMID 838844, 9032110, 10430617, 10967106, 15153144, 15531508 and 23 more]; P4HB.
INS has its state changed by PKM [PMID 838844, 9032110, 10430617, 10967106, 15153144, 15531508 and 23 more]; PLA2G5 [PMID 9495842, 17192482]; PNP [PMID 12928150, 19248796, 31555879]; PON2 [PMID 838844, 9032110, 9329371, 10430617, 10967106, 15153144 and 25 more]; PPARA [PMID 838844, 9032110, 10430617, 10967106, 15153144, 15531508 and 23 more]; PPARG [PMID 838844, 9032110, 10430617, 10967106, 15153144, 15531508 and 24 more]; PPCDC [PMID 16362452, 16969698, 23720494]; PSEN1 [PMID 16362452, 16969698, 21239495]; PTGDS [PMID 16386710, 16473924]; PTGS1 [PMID 16386710, 16473924]; RBP4 [PMID 838844, 9032110, 10430617, 10967106, 15153144, 15531508 and 23 more]; RDH10 [PMID 16473924, 16982809]; RETN [PMID 838844, 9032110, 10430617, 10967106, 14671216, 15153144 and 23 more]; RNASEL [PMID 838844, 9032110, 10430617, 10967106, 15153144, 15531508 and 23 more]; SDR16C5 [PMID 16473924, 27793605]; SELENOP [PMID 27920530, 27989593]; SGK2 [PMID 838844, 9032110, 10430617, 10967106, 15153144, 15531508 and 23 more]; SIRT1 [PMID 21163946]; SLC11A2 [PMID 12388109, 16362452, 16969698, 19306086, 22562489, 23764342 and 2 more]; SLC18A2 [PMID 18533268, 18645345, 29908239]; SLC19A3 [PMID 15531508, 26528626]; SLC22A1 [PMID 15531508, 25106415]; SLC22A11 [PMID 16452552, 20639259, 33007874, 35563431]; SLC22A12 [PMID 20639259, 35563431]; SLC22A2 [PMID 15531508, 19740083, 24001450, 32305507].
INS has its state changed by SLC22A3 [PMID 9830022, 15531508, 18645345, 20858707, 21697722, 23562376]; SLC22A6 [PMID 10909992, 12388633]; SLC22A8 [PMID 16452552, 33007874]; SLC22A9 [PMID 10909992, 12388633]; SLC29A4 [PMID 18645345, 20858707]; SLC2A1 [PMID 838844, 9032110, 10430617, 10967106, 15153144, 15531508 and 24 more]; SLC30A1 [PMID 16362452, 16969698, 18615482]; SLC30A10 [PMID 22926781, 24576911, 26628504, 28860195, 31555879]; SLC30A2 [PMID 16362452, 16969698, 17065149, 17126599, 17349999, 19494234 and 1 more]; SLC30A3 [PMID 16362452, 16969698, 17349999]; SLC30A5 [PMID 2669954, 9631292, 10521251, 11904301, 14704853, 16158220 and 6 more]; SLC30A8 [PMID 2669954, 9631292, 10521251, 11904301, 14704853, 16158220 and 5 more]; SLC39A1 [PMID 11301334, 12888280, 14525987, 15322118, 16362452, 16969698 and 2 more]; SLC39A14 [PMID 24576911, 28860195, 28904291, 31555879]; SLC39A4 [PMID 12801924, 14709598, 15322118, 16362452, 16969698, 17126599 and 1 more]; SLC39A6 [PMID 12839489, 16362452, 16969698, 17126599, 18272141]; SLC39A8 [PMID 16362452, 16969698, 18390834, 18556457, 22345571, 26102734 and 3 more]; SLC40A1 [PMID 22178646, 31555879]; SLC47A1 [PMID 15531508, 19172157, 22419765, 24001450, 27871888, 31555879]; SLC47A2 [PMID 15531508, 22419765, 24001450, 27871888, 31555879]; SLC5A1 [PMID 838844, 9032110, 10430617, 10967106, 15153144, 15531508 and 23 more]; SLC6A3 [PMID 11719704, 16005927, 17250655, 18614672, 18645345, 19032594 and 6 more]; SLC7A11 [PMID 27920530, 28070112]; SLCO1B1 [PMID 16452552, 16479312, 16534140, 21665049, 22022402, 23022524 and 1 more]; SLCO1B3 [PMID 16534140, 23022524].
INS has its state changed by SNCA [PMID 17131421, 18645345, 19032594, 22319455, 27026137]; SORD [PMID 23533474, 32367058]; SP1 [PMID 18556457, 35457000]; SULT2A1 [PMID 23022524]; TF [PMID 8782865, 31555879]; TH [PMID 10661506, 18645345, 19815691, 21310168]; TNF [PMID 838844, 7532385, 7956951, 9032110, 10430617, 10967106 and 32 more]; TPH1 [PMID 30562058]; TRAP1 [PMID 18645345, 22319455]; TRPM7 [PMID 16362452, 16969698, 30770447, 31555879, 32080757]; TRPV5 [PMID 16362452, 16969698, 23968883, 31555879]; TRPV6 [PMID 16362452, 16969698, 21146870, 23968883, 31555879]; TUBA4A [PMID 27920530, 28478440]; UCP3 [PMID 18167556]; VDR [PMID 18645345, 27450565]; YWHAZ [PMID 838844, 9032110, 10430617, 10967106, 15153144, 15531508 and 23 more].
INS is affected by (R)-adrenaline [PMID 6018752, 6314140]; 15-deoxy-delta(12,14)-prostaglandin J2 [PMID 14625208]; 17alpha-hydroxyprogesterone [PMID 29782964]; 17beta-estradiol [PMID 21632903]; 2,2,2-tetramine [PMID 23403016]; 2,3,7,8-tetrachlorodibenzodioxine [PMID 31776611]; 2-(2-amino-3-methoxyphenyl)chromen-4-one [PMID 10813377, 22162761]; 3,3',4,4'-tetrachlorobiphenyl [PMID 25734695]; 3-aminobenzamide [PMID 16505238]; 3-isobutyl-1-methyl-7H-xanthine [PMID 35457000]; 3-methylcholanthrene [PMID 31776611]; 4-phenylbutyric acid [PMID 20165829, 32283200]; 5-iodotubercidin [PMID 26953159]; 5-methyl-4-oxido-2-pyrazin-4-iumcarboxylic acid [PMID 8923850]; 6-chloro-2,3,4,9-tetrahydro-1H-carbazole-1-carboxamide [PMID 21163946]; 9-cis-retinoic acid [PMID 11348869]; AACOCF3 [PMID 17192482]; Arsenic Trioxide [PMID 35226250]; Bardoxolone methyl [PMID 28790194]; Bismuth [PMID 34560244]; Butylbenzyl phthalate [PMID 31016361, 34864131]; Butylparaben [PMID 31016361]; Chitosamine [PMID 20165829, 33812996]; Clonidine [PMID 707001]; Copper [PMID 23403016].
INS is affected by DDE [PMID 26200599, 35563431]; Didymin [PMID 30928401]; GW 7647 [PMID 21324916]; GW 9662 [PMID 18155663, 28437481, 29782964, 31016361]; Glucosamine [PMID 20165829, 33812996]; Glucose [PMID 838844, 9032110, 10430617, 10967106, 11305519, 15153144 and 29 more]; Glyphosate [PMID 31874349]; KU-55933 [PMID 20053781]; L-ascorbic acid [PMID 23403016]; LY294002 [PMID 17550345, 18359480, 19738051, 25982963, 26364587]; Manganese [PMID 2542339, 31555879]; Melengestrol acetate [PMID 29782964]; Moxonidine [PMID 16700870]; N,N-diethyl-m-toluamide [PMID 27091632]; N-Phenylmaleimide [PMID 23384038]; N-acetyl-L-cysteine [PMID 16505238, 28180948]; N-benzyloxycarbonyl-L-leucyl-L-leucyl-L-leucinal [PMID 22537771]; NS-398 [PMID 17192482]; Norgestrel [PMID 29782964]; Pentagastrin [PMID 12073167]; Polylysine [PMID 2542339]; Resveratrol [PMID 15297429, 16626303, 17550345, 19738051, 20960276, 21163946 and 2 more]; Rosiglitazone [PMID 14625208, 14671216, 15089784, 15277403, 15730735, 16204373 and 12 more]; Rosmarinic Acid [PMID 33476690]; SKF-96365 hydrochloride [PMID 22031853].
INS is affected by Selenium [PMID 27920530]; Sodium salicylate [PMID 23504962]; Thiocarbohydrazide [PMID 29782964]; Thioctic Acid [PMID 16505238]; U0126 [PMID 20936651, 28866332]; Zinc deficiency; albuterol [PMID 8098220, 9088585]; all-trans-retinoic acid [PMID 11348869, 16473924]; amlodipine [PMID 19651449]; arachidonic acid [PMID 17192482]; arotinoid acid [PMID 11348869]; arsenite(3-) [PMID 31555879]; aspartame [PMID 1805284]; atenolol [PMID 12795776]; atorvastatin [PMID 19651449]; atrazine [PMID 22378314]; avobenzone [PMID 31016361]; baicalein [PMID 17192482]; benzo[a]pyrene [PMID 27901495]; bexarotene [PMID 25932594]; bezafibrate [PMID 2209320, 11292061, 20404010, 32613381]; bis(2-ethylhexyl) phthalate [PMID 31016361, 31163220, 34864131, 35457000]; bisoprolol [PMID 12795776]; bisphenol A [PMID 22347437, 25878060, 28774890, 31016361, 31601247, 32623698 and 1 more]; bisphenol F [PMID 35457000].
INS is affected by bromocriptine [PMID 16803851]; cadmium atom [PMID 17303580, 31555879]; cadmium dichloride [PMID 35457000]; caffeine [PMID 21081844]; calcidiol [PMID 24401716]; carvedilol [PMID 16598518]; chlorpropamide [PMID 15642492]; chromium(3+) trichloride [PMID 17965850]; clofibrate [PMID 417937, 1143089]; clozapine [PMID 11769361, 16601995]; co-trimoxazole [PMID 14714756]; cocaine [PMID 18346162]; corticosterone [PMID 29782964]; corticotropin [PMID 3008584]; cortisol [PMID 7473517, 7792821, 7917157]; cyproterone acetate [PMID 29782964]; demethoxycurcumin [PMID 19188863]; dexamethasone [PMID 8436259, 18328801, 21888768, 25851902]; diazinon [PMID 22964155, 27920530]; diazoxide [PMID 35457000]; dibenziodolium [PMID 22031853]; dicamba [PMID 29782964]; diethyl maleate [PMID 30261343]; diethyl sulfate [PMID 29782964]; dopamine [PMID 18645345].
INS is affected by enalaprilat dihydrate [PMID 16452552]; equilin [PMID 29782964]; exendin-4 [PMID 31776611]; farnesol [PMID 24587105]; fenofibrate [PMID 32613381]; ferric ammonium citrate [PMID 32283200]; ferrous ammonium sulfate (anhydrous) [PMID 17965850]; fipronil [PMID 27091632]; folic acid [PMID 26974319]; fructose [PMID 12010179, 23533474]; fulvestrant [PMID 28180948, 31601247, 32623698]; gemcitabine [PMID 20531411]; glimepiride [PMID 15642492]; glyburide [PMID 2117387, 10430617, 11305519, 15642492]; harmine [PMID 25751815]; hexadecanoic acid [PMID 18155663, 25109277, 25815690, 32283200]; indometacin [PMID 10909992]; kynurenic acid [PMID 28951307]; lanthanum atom [PMID 22031853]; lercanidipine [PMID 17220028]; lithocholic acid [PMID 23022524]; magnesium atom [PMID 2542339]; magnesium oxide [PMID 27920530]; metformin [PMID 1900072, 15531508, 18082302, 21779873, 30914352, 30928401 and 2 more]; methadone [PMID 2554359].
INS is affected by methotrexate [PMID 17400583]; metoclopramide [PMID 18645345]; microcystin-LR [PMID 28984034]; mifepristone [PMID 29782964]; miquelianin [PMID 23504962]; mono(2-ethylhexyl) phthalate [PMID 31228551]; nateglinide [PMID 16403453]; nicotinamide [PMID 16505238]; norethisterone [PMID 29782964]; norwogonin [PMID 28854906]; octocrylene [PMID 34864131]; octreotide [PMID 2111918, 7493436, 7792821, 7917157, 8261660, 8422773]; olanzapine [PMID 11769361, 11927762, 16601995, 19512971]; oleanolic acid [PMID 23022524]; orlistat [PMID 10095983, 11274935, 12915676, 33476690]; orotic acid [PMID 25601987]; oxybenzone [PMID 34864131]; pentolinium tartrate [PMID 1218171]; perfluorooctane-1-sulfonic acid [PMID 35457000]; perfluorooctanoic acid [PMID 35563431]; phenylarsonous acid [PMID 23384038]; pioglitazone [PMID 31016361, 32613381, 34864131]; polychlorobiphenyl [PMID 29684222]; potassium chloride; propranolol [PMID 3019152, 6018752].
INS is affected by quercetin [PMID 16505238, 18359480, 23504962, 24648896]; risperidone [PMID 11927762, 16601995]; ritodrine [PMID 356601, 3883263, 9186877]; saquinavir [PMID 11786383]; saroglitazar [PMID 32613381]; sirolimus [PMID 18303120, 20936651, 28790194, 28984034]; sodium arsenite [PMID 20100676, 21396911, 23152186, 24535192, 29526746, 30562058 and 2 more]; spironolactone [PMID 29782964]; streptozocin [PMID 25808216]; sucrose [PMID 1805284]; sulforaphane [PMID 28790194]; sulpiride [PMID 16601995]; tacrolimus hydrate [PMID 17391142]; telmisartan [PMID 15892894]; terbutaline [PMID 2563217, 6373350, 7042176, 9186877, 12795776]; testosterone [PMID 9851674, 21632903]; thapsigargin [PMID 31776611]; tolbutamide [PMID 9032110, 9568693]; tolylfluanid [PMID 29782964]; tributylstannane [PMID 25932594, 28180948, 31016361, 34864131]; triciribine [PMID 25982963]; triphenyl phosphate [PMID 35563431]; troglitazone [PMID 7956951, 8772734, 9727893, 10406828, 10813377, 11162573 and 3 more]; valproic acid [PMID 29154799]; vanillic acid [PMID 33651899, 36764371].
INS is affected by wogonin [PMID 28854906]; wortmannin [PMID 16373398, 17550345, 20015842, 20936651, 24535192, 24748653].
INS is in a complex with MAFA.